RHEA:67372: L-seryl-L-threonine + H2O = L-threonine + L-serine

Participants:
- L-seryl-L-threonine [Ser-Thr zwitterion]: CHEBI:169955; formula C7H14N2O5, charge 0; SMILES C[C@@H](O)[C@H](NC(=O)[C@@H]([NH3+])CO)C(=O)[O-]
- H2O [water]: CHEBI:15377; formula H2O, charge 0; SMILES O
- L-threonine [L-threonine zwitterion]: CHEBI:57926; formula C4H9NO3, charge 0; SMILES C[C@@H](O)[C@H]([NH3+])C(=O)[O-]
- L-serine [L-serine zwitterion]: CHEBI:33384; formula C3H7NO3, charge 0; SMILES [NH3+][C@@H](CO)C(=O)[O-]
Reaction SMILES (left to right): C[C@@H](O)[C@H](NC(=O)[C@@H]([NH3+])CO)C(=O)[O-].[H]O[H]>>C[C@@H](O)[C@H]([NH3+])C(=O)[O-].[NH3+][C@@H](CO)C(=O)[O-]
Status: approved, chemically balanced.
Specific form of: an L-aminoacyl-L-amino acid + H2O = 2 an L-alpha-amino acid (RHEA:48940)

Enzymes curated in Swiss-Prot (5 proteins, 5 organisms):
- Mus musculus (Mouse): Cndp2, Cytosolic non-specific dipeptidase (Q9D1A2; physiological direction left-to-right; experimental; PMID:31587987)
- Bos taurus (Bovine): CNDP2, Cytosolic non-specific dipeptidase (Q3ZC84; physiological direction left-to-right; by similarity)
- Homo sapiens (Human): CNDP2, Cytosolic non-specific dipeptidase (Q96KP4; physiological direction left-to-right; by similarity)
- Pongo abelii (Sumatran orangutan) (Pongo pygmaeus abelii): CNDP2, Cytosolic non-specific dipeptidase (Q5R432; physiological direction left-to-right; by similarity)
- Rattus norvegicus (Rat): Cndp2, Cytosolic non-specific dipeptidase (Q6Q0N1; physiological direction left-to-right; by similarity)

Literature: PMID:31587987
